Curcumin (cpd07329) in ModelSEED biochemistry

formula C21H20O6, charge 0, mass 368.0; SMILES COc1cc(/C=C/C(=O)/C=C(O)/C=C/c2ccc(O)c(OC)c2)ccc1O; InChIKey ZIUSSTSXXLLKKK-KOBPDPAPSA-N

Synonyms: (1E,6E)-1,7-bis(4-hydroxy-3-methoxyphenyl)hepta-1,6-diene-3,5-dione; C.I. 75300; C.I. Natural Yellow 3; Diferuloylmethane; E 100; Kacha haldi; Natural yellow 3; Turmeric yellow

KEGG C10443; MetaCyc CPD-6602; ChEBI 3962

Formed in:
- H2O + Feruloyl-CoA + Feruloyl-diketide-CoA <=> 2 CoA + CO2 + Curcumin (rxn14065, EC 2.3.1.-, 2.3.1.217)
- Demethoxycurcumin => Curcumin (rxn15800)
- H2O + Feruloyl-CoA + (E)-feruloylacetyl-CoA <=> 2 CoA + CO2 + Curcumin (rxn50321)
- H+ + Feruloyl-CoA + feruloyl diketide <=> CoA + CO2 + Curcumin (rxn59082)
Consumed in:
- UDP-glucose + Curcumin => UDP + H+ + Curcumin monoglucoside (rxn13967, EC 2.4.1.-)
- Curcumin + UDP-GLUCOSE => UDP + H+ + Curcumin monoglucoside (rxn24230, EC 2.4.1.-)
- NADPH + H+ + Curcumin => NADP + dihydrocurcumin (rxn26440)
- 2 NADPH + 2 H+ + Curcumin => 2 NADP + tetrahydrocurcumin (rxn50320)